TRPV4 channels regulate tumor angiogenesis via modulation of Rho/Rho kinase pathway
TRPV4 channels regulate tumor angiogenesis via modulation of Rho/Rho kinase pathway. Roslin J. Thoppil, et al. Oncotarget. 2016 May 3;7(18):25849-25861. PMC5041949, F5

A schematic representation of TRPV4-mediated mechanical signaling in normal and TRPV4KO/TRPV4-deficient (tumor) endothelial cells. In normal endothelial cells, TRPV4 senses mechanical force (ECM stiffness) and induces optimal Rho/Rho kinase activation necessary for endothelial migration and contraction which is required for partial cell rounding and angiogenesis. However, absence (TRPV4KO EC) or reduction (Tumor EC) in TRPV4 expression and function results in high basal Rho/Rho kinase activation, leading to abnormal (tumor) angiogenesis. This abnormal tumor vasculature can be normalized by restoring mechanosensitivity through pharmacological activation of TRPV4 in tumor endothelial cells (TRPV4-deficient) with GSK1016790A or inhibition of Rho kinase in TRPV4KO EC with Y-27632. Overall, these findings suggest that targeting TRPV4/Rho kinase-mediated mechanotransduction may be a novel therapy for tumor vascular normalization and improving anti-cancer drug delivery.
